Organism: Paracoccus versutus (Thiobacillus versutus)

Sub-pathway: protein N(6)-(lipoyl)lysine from octanoyl-[acyl-carrier-protein]
Step 1 of 2: Octanoyltransferase, gene lipB, UniProt Q00520, EC 2.3.1.181
  octanoyl-[ACP] + L-lysyl-[protein] = N(6)-octanoyl-L-lysyl-[protein] + holo-[ACP] + H(+) [RHEA:17665]
  Location: Cytoplasm
  Function: Catalyzes the transfer of endogenously produced octanoic acid from octanoyl-acyl-carrier-protein onto the lipoyl domains of lipoate-dependent enzymes. Lipoyl-ACP can also act as a substrate although octanoyl-ACP is likely to be the physiological substrate (By similarity).

Pathway: protein lipoylation via endogenous pathway (protein modification) in Paracoccus versutus (Thiobacillus versutus).
